Organism: Streptococcus equi subsp. zooepidemicus (strain H70)

Member: tRNA (guanine-N(7)-)-methyltransferase, gene trmB (SZO_15460), UniProt C0MDZ0, EC 2.1.1.33
  guanosine(46) in tRNA + S-adenosyl-L-methionine = N(7)-methylguanosine(46) in tRNA + S-adenosyl-L-homocysteine [RHEA:42708]
  Evidence for the pathway: by sequence model

Pathway: N(7)-methylguanine-tRNA biosynthesis (trna modification) in Streptococcus equi subsp. zooepidemicus (strain H70).
